The dynamic structure of the pathway interaction network
Predicting stage-specific cancer related genes and their dynamic modules by integrating multiple datasets. Chaima Aouiche, et al. BMC Bioinformatics. 2019;20(Suppl 7):194. PMC6509867, Fig. 7

The dynamic structure of the pathway interaction network. The nodes in this network referred to pathways and edges between nodes indicated interaction of pathways determined through overlapped genes. In particular, nodes in red indicate stage1 pathways; nodes in blue indicate stage2 pathways; nodes in dark blue indicate stage3 pathways ;nodes in green indicate stage4 pathways, whereas nodes in 2 colors refer to the common pathways of 2 stages. The color of nodes represent the cancer stages
